Curated chemical-gene interactions, Comparative Toxicogenomics Database
Organism: organism not stated

Interactions in context:
- the compound binds to and results in decreased activity of ADORA1 protein (PMID 8339412)

Compound: bamifylline (MeSH C006683)
